L-leucine biosynthesis in Burkholderia ambifaria (strain MC40-6)

Class: Amino-acid biosynthesis

Sub-pathway: L-leucine from 3-methyl-2-oxobutanoate
Step 1 of 4: 2-isopropylmalate synthase, gene leuA (BamMC406_2176), UniProt B1YTR7, EC 2.3.3.13
  3-methyl-2-oxobutanoate + acetyl-CoA + H2O = (2S)-2-isopropylmalate + CoA + H(+) [RHEA:21524]
  Cofactors: Mn(2+)
  Location: Cytoplasm
  Function: Catalyzes the condensation of the acetyl group of acetyl-CoA with 3-methyl-2-oxobutanoate (2-ketoisovalerate) to form 3-carboxy-3-hydroxy-4-methylpentanoate (2-isopropylmalate).
  Evidence for the pathway: by sequence model
Step 2 of 4: 3-isopropylmalate dehydratase large subunit, gene leuC (BamMC406_3844), UniProt B1Z1N0, EC 4.2.1.33
  (2R,3S)-3-isopropylmalate = (2S)-2-isopropylmalate [RHEA:32287]
  Cofactors: [4Fe-4S] cluster
  Evidence for the pathway: by sequence model
Step 2 of 4: 3-isopropylmalate dehydratase small subunit, gene leuD (BamMC406_3846), UniProt B1Z1N2, EC 4.2.1.33
  (2R,3S)-3-isopropylmalate = (2S)-2-isopropylmalate [RHEA:32287]
  Evidence for the pathway: by sequence model
